EC 1.17.3.4: juglone 3-hydroxylase (BRENDA)
Reaction: 2 juglone + 2 H2O = 2 naphthalene-1,2,4,8-tetrol
Class: Oxidoreductases > Acting on CH or CH2 groups > With oxygen as acceptor
Synonyms: juglone 3-monooxygenase, juglone hydroxylase, naphthoquinone hydroxylase, naphthoquinone-hydroxylase
MetaCyc pathways: juglone degradation

Protein:
- Pseudomonas putida, Pseudomonas putida L2 [Wessendorf 1985]
- strains J1 and J2; Pseudomonas putida [Muller 1988]
- two isofunctional enzymes named enzyme 1, present in induced and non-induced cells and enzyme 2, present only in juglone-induced cells; Pseudomonas putida, Pseudomonas putida J1 [Rettenmaier 1985]

Natural substrates and products:
- 5-hydroxy-1,4-naphthoquinone + O2 -> 3,5-dihydroxy-1,4-naphthoquinone + H2O; Pseudomonas putida, Pseudomonas putida J1, Pseudomonas putida L2 [Rettenmaier 1985, Muller 1988, Wessendorf 1985]

Substrates and products:
- hydroxyl substituent at C-5 is indispensable for induction of juglone hydroxylase; Pseudomonas putida [Muller 1988]
- 1,4-naphthoquinone + O2 -> 2-hydroxy-1,4-naphthoquinone + H2O; Pseudomonas putida, Pseudomonas putida J1, Pseudomonas putida L2 [Rettenmaier 1985, Muller 1988, Wessendorf 1985]
- 2-chloro-1,4-naphthoquinone + O2 -> 2-chloro-3-hydroxy-1,4-naphthoquinone + H2O; Pseudomonas putida, Pseudomonas putida J1, Pseudomonas putida L2 [Rettenmaier 1985, Muller 1988, Wessendorf 1985]
- 5,8-dihydroxy-1,4-naphthoquinone + O2 -> 2,5,8-trihydroxy-1,4-naphthoquinone + H2O; Pseudomonas putida, Pseudomonas putida J1 [Rettenmaier 1985, Muller 1988]
- 5-hydroxy-2-methyl-1,4-naphthoquinone + O2 -> 3,5-dihydroxy-2-methyl-1,4-naphthoquinone + H2O; Pseudomonas putida, Pseudomonas putida L2 [Muller 1988, Wessendorf 1985]

Metals and ions:
- Fe (0.39 atoms per subunit for enzyme 1, 0.04 atoms per subunit for enzyme 2); Pseudomonas putida [Rettenmaier 1985]

Inhibitors (-):
- 3,3'-dithiobis(6-nitrobenzoate) (weak inhibition); Pseudomonas putida [Rettenmaier 1985]
- HgCl2 (at 0.5 mM complete inhibition of enzyme 1 and enzyme 2); Pseudomonas putida [Rettenmaier 1985]
- p-chloromercuribenzoate (complete inhibition of enzyme 1 and enzyme 2); Pseudomonas putida [Rettenmaier 1985]

KM:
- 0.0042 mM for 5-hydroxy-1,4-naphthoquinone (enzyme 1); Pseudomonas putida [Rettenmaier 1985]
- 0.0185 mM for 5-hydroxy-1,4-naphthoquinone (enzyme 2); Pseudomonas putida [Rettenmaier 1985]

Specific activity:
- 242 µmol/min/mg; Pseudomonas putida [Rettenmaier 1985]

Subunits:
- 2 * 25000, enzyme 1, SDS-PAGE; Pseudomonas putida [Rettenmaier 1985]
- dimer (2 * 23500, enzyme 2, SDS-PAGE); Pseudomonas putida [Rettenmaier 1985]

Molecular weight:
- 23500 Da (2 * 23500, enzyme 2, SDS-PAGE); Pseudomonas putida [Rettenmaier 1985]
- 25000 Da (2 * 25000, enzyme 1, SDS-PAGE); Pseudomonas putida [Rettenmaier 1985]
- 56000 Da (enzyme 2, gel filtration); Pseudomonas putida [Rettenmaier 1985]
- 59000 Da (enzyme 1, gel filtration); Pseudomonas putida [Rettenmaier 1985]

pH optimum:
- 7.5-8.5 (enzyme 1 and enzyme 2); Pseudomonas putida [Rettenmaier 1985]

Stability:
- enzyme 1 is not stable in potassium phosphate buffer pH 7.5, 10 vol% methanol, ethanol or propanol stabilizes; Pseudomonas putida [Rettenmaier 1985]
- enzyme 2 is most stable in imidazole/HCl buffer, 10 vol% acetone stabilizes; Pseudomonas putida [Rettenmaier 1985]

References:
[Rettenmaier 1985] Rettenmaier, H.; Lingens, F. Purification and some properties of two isofunctional juglone hydroxylases from Pseudomonas putida J1 (1985), Biol. Chem. Hoppe-Seyler, 366, 637-646.
[Muller 1988] Muller, U.; Lingens, F. Degradation of 1,4-naphthoquinones by Pseudomonas putida (1988), Biol. Chem. Hoppe-Seyler, 369, 1031-1043.
[Wessendorf 1985] Wessendorf, J.; Rettenmaier, H.; Lingens, F. Degradation of lawsone by Pseudomonas putida L2 (1985), Biol. Chem. Hoppe-Seyler, 366, 945-951.